MNXR146182: Purine-nucleoside phosphorylase (Deoxyinosine)

Reaction: 2-deoxy-alpha-D-ribose 1-phosphate + hypoxanthine = 2'-deoxyinosine + phosphate
Mass and charge balanced.
EC numbers: 2.4.2.1 (purine-nucleoside phosphorylase); 2.4.2.4 (thymidine phosphorylase)

The same reaction in each source database:
- BiGG PUNP6 (Purine-nucleoside phosphorylase (Deoxyinosine)): 2-Deoxy-D-ribose 1-phosphate + Hypoxanthine = Deoxyinosine + Phosphate
- BiGG PUNP6_1 (Purine-nucleoside phosphorylase (Deoxyinosine)): 2-Deoxy-D-ribose 1-phosphate + Hypoxanthine = Deoxyinosine + H+ + Phosphate
- KEGG R02748 (deoxyinosine:orthophosphate ribosyltransferase): Deoxyinosine + Orthophosphate <=> Hypoxanthine + 2-Deoxy-D-ribose 1-phosphate
- MetaCyc DEOXYINOPHOSPHOR-RXN: 2'-deoxyinosine + phosphate <=> hypoxanthine + 2-deoxy-alpha-D-ribose 1-phosphate
- Rhea 27750: 2'-deoxyinosine + phosphate = 2-deoxy-alpha-D-ribose 1-phosphate + hypoxanthine
- SABIO-RK 348: Phosphate + Deoxyinosine = Hypoxanthine + 2-Deoxy-D-ribose 1-phosphate
- ModelSEED rxn01985 (Deoxyinosine:orthophosphate ribosyltransferase; R02748; purine-nucleoside phosphorylase (Deoxyinosine); purine-nucleosidephosphorylase-Deoxyinosine): Phosphate + Deoxyinosine = HYXN + deoxyribose-1-phosphate
- ModelSEED rxn19457 (DEOXYINOPHOSPHOR-RXN.c; Deoxyinosine:orthophosphate ribosyltransferase): Phosphate + Deoxyinosine = HYXN + DEOXY-RIBOSE-1P
- ModelSEED rxn32501 (Deoxyinosine:orthophosphate ribosyltransferase; rxn731_p): Phosphate + Deoxyinosine = HYXN + DEOXY-RIBOSE-1P
- ModelSEED rxn32504 (Deoxyinosine:orthophosphate ribosyltransferase; rxn731_m): Phosphate + Deoxyinosine = HYXN + DEOXY-RIBOSE-1P
- VMH PUNP6: hydrogenphosphate + Deoxyinosine => 2-Deoxy-D-ribose 1-phosphate + Hypoxanthine
